EC 2.8.2.B1: APS sulfotransferase (BRENDA)

Suter, M.; von Ballmoos, P.; Kopriva, S.; Op den Camp, R.; Schaller, J.; Kuhlemeier, C.; Schurmann, P.; Brunold, C. Adenosine 5'-phosphosulfate sulfotransferase and adenosine 5'-phosphosulfate reductase are identical enzymes (2000), J. Biol. Chem., 275, 930-936.
Organisms: Lemna minor
Substrates and products: adenosine 5'-phosphosulfate + glutathione -> SO32- + ? (product: enzyme form almost exclusively SO32-)
Inhibitors (-): 5'-AMP
Ki: 0.24 mM for 5'-AMP (with 40 mM GSH); 0.34 mM for 5'-AMP (with 10 mM GSH)
Specific activity: 15 µmol/min/mg
Subunits: monomer (1 * 43638, calculated from sequence)
Molecular weight: 43638 Da (1 * 43638, calculated from sequence); 91300 Da (gel filtration)
Purification: enzyme is purified from Lemna as well as recombinant enzyme
Names used: adenosine 5'-phosphosulfate reductase

Li, J.; Schiff, J.A. Purification and properties of adenosine 5'-phosphosulphate sulphotransferase from Euglena (1991), Biochem. J., 274, 355-360.
Organisms: Euglena gracilis, Euglena sp.
Protein: Klebs var. bacillaris mutant W10BSmL [Euglena gracilis]
Substrates and products: adenosine 5'-phosphosulfate + dithioerythritol -> sulfite + ? [Euglena gracilis]; adenosine 5'-phosphosulfate + dithiothreitol -> sulfite + ? [Euglena gracilis]
Metals and ions: adenosine 5'-phosphoramidate (0.5 mM, inhibits after 2 min incubation, activates after 20 min incubation. Inhibits by decreasing the initial velocity of the reaction as adenosine 5'-phosphoramidate concentration is increased) [Euglena gracilis]; Ba2+ [Euglena sp.]; BaCl2 (30 mM, 3fold stimulation) [Euglena gracilis]; Ca2+ [Euglena sp.]; CaCl2 (30 mM, 3fold stimulation) [Euglena gracilis]; Mg2+ [Euglena sp.]; MgCl2 (30 mM, 3fold stimulation) [Euglena gracilis]
Activators (+): EDTA [Euglena sp.]; EDTA (2.0 mM, 1.7fold stimulation) [Euglena gracilis]
Inhibitors (-): 2,3-Dimercaptopropan-1-ol [Euglena sp.]; 2-mercaptoethanol [Euglena sp.]; adenosine 5'-phosphoramidate (0.5 mM, inhibits after 2 min incubation, activates after 20 min incubation) [Euglena gracilis]; adenosine 5'-sulfate (2.0 mM, inhibits after 2 min incubation, activates after 20 min incubation) [Euglena gracilis]; AMP (2.0 mM, inhibits after 2 min incubation, activates after 20 min incubation) [Euglena gracilis]; CoCl2 (2 mM, 50% inhibition) [Euglena gracilis]; Cu2+ [Euglena sp.]; CuCl2 (0.1 mM, 50% inhibition) [Euglena gracilis]; cysteamine hydrochloride [Euglena sp.]; dithioerythritol [Euglena sp.]; dithiothreitol [Euglena sp.]; Fe2+ [Euglena sp.]; FeCl2 (2 mM, 50% inhibition) [Euglena gracilis]; Hg2+ [Euglena sp.]; HgCl2 (0.1 mM, 50% inhibition) [Euglena gracilis]; KCN [Euglena sp.]; L-cysteine [Euglena sp.]; L-glutathione [Euglena sp.]; L-homocysteine [Euglena sp.]; SO32- [Euglena sp.]; Sodium thioglycollate [Euglena sp.]; sodium thiosulfate [Euglena sp.]; Thioacetamide [Euglena sp.]; Zn2+ [Euglena sp.]; ZnCl2 (2 mM, 50% inhibition) [Euglena gracilis]
KM: 0.0001 mM for adenosine 5'-phosphosulfate (25°C, pH 9.0, reaction with dithiothreitol) [Euglena gracilis]
Specific activity: 0.14 µmol/min/mg [Euglena sp.]
Localisation: mitochondrial inner membrane (periplasmic side) [Euglena sp.]
Subunits: tetramer [Euglena sp.]; tetramer (held together by covalent (probably disulphide) bonds) [Euglena gracilis]
Molecular weight: 120000 Da (gel filtration) [Euglena gracilis, Euglena sp.]
pH optimum: 9 [Euglena sp.]
Temperature optimum: 25 °C [Euglena sp.]
pI: 5-5.5 (isoelectric focusing, the enzyme may exist in multiple forms having different pI values) [Euglena gracilis]
Stability: adenosine 5'-phosphoramidate protects the enzyme from progressive inactivation by thiol substrates [Euglena gracilis]
Names used: adenosine 5'-phosphosulfate sulfotransferase [Euglena gracilis]; APSST [Euglena gracilis]

Saidha, T.; Na, S.Q.; Li, J.; Schiff, J.A. A sulfate metabolizing center in Euglena mitochondria (1988), Biochem. J., 253, 533-539.
Organisms: Euglena gracilis
Substrates and products: adenosine 5'-phosphosulfate + dithiothreitol -> ?
Localisation: mitochondrial membrane (in Euglena, sulfate activation and reduction are contained in a sulfate metabolizing centre on the outside of the mitochondrial inner membrane. This centre appears to supply the mitochondrion and the rest of the cell with the products of sulfate activation as well as with the reduced sulfur in form of cysteine); mitoplast
Names used: adenosine 5'-phosphosulfate sulphotransferase

Schmidt, A. Adenosine-5'-phosphosulfate (APS) as sulfate donor for assimilatory sulfate reduction in Rhodospirillum rubrum (1977), Arch. Microbiol., 112, 263-270.
Organisms: Rhodospirillum rubrum
Substrates and products: adenosine 5'-phosphosulfate + dithioerythritol -> ? (the enzyme is specific for adenosine 5'-phosphosulfate); adenosine 5'-phosphosulfate + glutathione -> ? (the enzyme is specific for adenosine 5'-phosphosulfate)
Activators (+): (NH4)2SO4 (500 mM, activates); Na2SO4 (500 mM, activates)
Inhibitors (-): 5'-AMP; KCl (500 mM); NH4Cl (500 mM)
KM: 0.05 mM for adenosine 5'-phosphosulfate
pH optimum: 9

Kanno, K.N.; Nagahisa, N.E.; Sato , S.M.; Sato, S.Y. Nonradioactive assay for adenosine 5'-phosphosulfate sulfotransferase using reversed-phase ion-pair high-performance liquid chromatography (1993), Biochem. Mol. Biol. Int., 29, 47-55.
Organisms: Neopyropia yezoensis
Natural substrates and products: adenosine 5'-phosphosulfate + dithiothreitol -> AMP + ? (first reaction of the adenosine 5'-phosphosulfate pathway)
Substrates and products: adenosine 5'-phosphosulfate + dithioerythritol -> AMP + ?; adenosine 5'-phosphosulfate + dithiothreitol -> AMP + ?; adenosine 5'-phosphosulfate + reduced glutathione -> AMP + ?
KM: 0.0021 mM for adenosine 5'-phosphosulfate (pH 9.5, 25°C); 1.5 mM for dithiothreitol (pH 9.5, 25°C)
Specific activity: nonradioactive assay for adenosine 5-phosphosulfate sulfotransferase and its standardization using reversed-phase ion-pair high-performance liquid chromatography
Source tissue: thallus
pH optimum: 9.5
Temperature optimum: 25 °C (pH 9.5, 10 min, 50% loss of activity, thermal inactivation is protected by the high concentration of Na2SO4 and to some extent by adenosine 5'-phosphosulfate)
Names used: APSSTase

Suter, M.; Tschanz, A.; Brunold, C. Adenosine 5'-phosphosulfate sulfotransferase from Norway spruce: biochemical and physiological properties (1992), Bot. Acta, 105, 190-196.
Organisms: Picea abies
Substrates and products: adenosine 5'-phosphosulfate + glutathione -> ?
Metals and ions: MgSO4 (800 mM, 3fold activation)
Inhibitors (-): 5'-AMP (competitive); MgSO4 (above 1000 mM)
Ki: 1 mM for 5'-AMP
KM: 29 mM for adenosine 5'-phosphosulfate
Molecular weight: 115000 Da
Stability: 5'-AMP stabilizes

Haller, E.; Suter, M.; Brunold, C. Regulation of ATP-sulfurylase and adenosine 5'-phosphosulfate sulfotransferase by the sulfur and the nitrogen source in heterotrophic cell suspension cultures of Paul's Scarlet rose (1986), J. Plant Physiol., 125, 275-283.
Organisms: Rosa sp.
Protein: Paul's Scarlet rose
Natural substrates and products: APSSTase plays a central role in regulating sulfate assimilation and in coordinating it with nitrate assimilation
Source tissue: cell suspension culture
Names used: adenosine 5'-phosphosulfate sulfotransferase; APSSTase

Brunold, C. Changes in ATP sulfurylase and adenosine 5'-phosphosulfate sulfotransferase activity during autumnal senescence of beech leaves (1983), Physiol. Plant., 59, 319-323.
Organisms: Fagus sylvatica
Source tissue: leaf activity during autumnal senescence

Li, J.; Schiff, J.A. Adenosine 5-phosphosulfate sulfotransferase from Euglena: enzyme-bound intermediates (1992), Plant Cell Physiol., 33, 63-72.
Organisms: Euglena gracilis
Protein: Klebs var. bacillaris mutant W10BSmL
Substrates and products: adenosine 5'-phosphosulfate + dithiothreitol -> ?; adenosine 5'-phosphosulfate + dithiothreitol -> AMP + ?
Inhibitors (-): adenosine 5'-phosphoramidate (uncompetitive); AMP (competitive with adenosine 5'-phosphosulfate); foot-and-mouth disease virus protein VP1 (uncompetitive)
Ki: 0.1 mM for AMP; 0.1 mM for AMP (pH 9.0, 25°C); 0.6 mM for adenosine 5'-phosphoramidate; 0.6 mM for adenosine 5'-phosphoramidate (pH 9.0, 25°C)
KM: 0.0001 mM for adenosine 5'-phosphosulfate; 0.6 mM for adenosine 5'-phosphosulfate (pH 9.0, 25°C)
Names used: APSST

Tsang, M.L.; Schiff, J.A. Sulfate utilization by algae. 14. Distribution of adenosine-3'-phosphate-5'-phosphosulfate (PAPS) and adenosine-5'-phosphosulfate (APS) sulfotransferases in assimilatory sulfate reducers (1975), Plant Sci. Lett., 4, 301-307.
Organisms: Auxenochlorella pyrenoidosa, Chaetocerus pseudocrinitis, Chondrus crispus, Chroomonas sp., Cyclotella cryptica, Desulfotomaculum nigrificans, Desulfovibrio desulfuricans, Fucus vesiculosus, Gymnodinium sp., Oscillatoria wononnichinii, Platymonas sp., Porphyridium aerugineum, Spinacia oleracea, Synechococcus sp.
Substrates and products: adenosine 5'-phosphosulfate + dithiothreitol -> ? [Spinacia oleracea, Auxenochlorella pyrenoidosa, Synechococcus sp., Desulfovibrio desulfuricans, Cyclotella cryptica, Chondrus crispus, Desulfotomaculum nigrificans, Porphyridium aerugineum, Fucus vesiculosus, Chaetocerus pseudocrinitis, Gymnodinium sp., Chroomonas sp., Platymonas sp., Oscillatoria wononnichinii]
Localisation: chloroplast [Spinacia oleracea, Auxenochlorella pyrenoidosa]

Schmidt, A. Distribution of APS-sulfotransferase activity among higher plants (1975), Plant Sci. Lett., 5, 407-415.
Organisms: Abies nordmanniana, Alisma plantago-aquatica, Betula papyrifera, Brassica napus, Bupleurum longifolium, Buxus sempervirens, Convolvulus arvensis, Corylus colurna, Crataegus monogyna, Crocus neapolitanus, Cytisus hirsutus, Digitaria sanguinalis, Diospyros lotus, Dryopteris filix-mas, Elodea canadensis, Equisetum acer, Euonymus alatus, Fagus sylvatica, Forsythia suspensa, Frangula alnus, Galium verum, Gentiana lutea, Helianthus annuus, Heracleum sphondylium, Hypericum patulum, Impatiens noli-tangere, Juglans regia, Kalanchoe daigremontiana, Laburnum anagyroides, Lamium purpureum, Larix decidua, Lemna minor, Magnolia triumphans, Malus baccata, Marchantia sp., Medicago sativa, Morus alba, Phellodendron japonicum, Populus gluerosa, Primula sp., Prunus avium, Ribes alpinum, Selaginella martensii, Sorbus discolor, Spinacia oleracea, Staphylea colchica, Taraxacum officinale, Thalictrum dipterocarpum, Tilia platyphyllos, Ulmus laevis, Urtica dioica, Viola tricolor, Weigela florida, Zea mays, Acer insigne, Aesculus hippocastanum, Betula pubescens, Hippophae rhamnoides, Hippuris vulgaris, Quercus robur, Salix cinerea, Hamamelis virginiana, Tulipa hybrid cultivar
Protein: weak activity [Acer insigne, Aesculus hippocastanum, Betula pubescens, Hippophae rhamnoides, Hippuris vulgaris, Quercus robur, Salix cinerea]; very low activity [Hamamelis virginiana]; "'grasshopper" [Tulipa hybrid cultivar]
Substrates and products: adenosine 5'-phosphosulfate + dithioerythritol -> ? [Aesculus hippocastanum, Spinacia oleracea, Zea mays, Forsythia suspensa, Prunus avium, Brassica napus, Medicago sativa, Helianthus annuus, Tulipa hybrid cultivar, Lemna minor, Dryopteris filix-mas, Taraxacum officinale, Thalictrum dipterocarpum, Digitaria sanguinalis, Laburnum anagyroides, Marchantia sp., Quercus robur, Larix decidua, Morus alba, Selaginella martensii, Convolvulus arvensis, Kalanchoe daigremontiana, Euonymus alatus, Galium verum, Lamium purpureum, Urtica dioica, Gentiana lutea, Equisetum acer, Abies nordmanniana, Magnolia triumphans, Ribes alpinum, Malus baccata, Sorbus discolor, Crataegus monogyna, Hamamelis virginiana, Cytisus hirsutus, Hippuris vulgaris, Hippophae rhamnoides, Viola tricolor, Hypericum patulum, Tilia platyphyllos, Impatiens noli-tangere, Phellodendron japonicum, Acer insigne, Staphylea colchica, Frangula alnus, Bupleurum longifolium, Heracleum sphondylium, Betula pubescens, Betula papyrifera, Corylus colurna, Fagus sylvatica, Juglans regia, Salix cinerea, Populus gluerosa, Ulmus laevis, Buxus sempervirens, Primula sp., Diospyros lotus, Weigela florida, Alisma plantago-aquatica, Elodea canadensis, Crocus neapolitanus]
Localisation: chloroplast [Aesculus hippocastanum, Spinacia oleracea, Zea mays, Forsythia suspensa, Prunus avium, Brassica napus, Medicago sativa, Helianthus annuus, Tulipa hybrid cultivar, Lemna minor, Dryopteris filix-mas, Taraxacum officinale, Thalictrum dipterocarpum, Digitaria sanguinalis, Laburnum anagyroides, Marchantia sp., Quercus robur, Larix decidua, Morus alba, Selaginella martensii, Convolvulus arvensis, Kalanchoe daigremontiana, Euonymus alatus, Galium verum, Lamium purpureum, Urtica dioica, Gentiana lutea, Equisetum acer, Abies nordmanniana, Magnolia triumphans, Ribes alpinum, Malus baccata, Sorbus discolor, Crataegus monogyna, Hamamelis virginiana, Cytisus hirsutus, Hippuris vulgaris, Hippophae rhamnoides, Viola tricolor, Hypericum patulum, Tilia platyphyllos, Impatiens noli-tangere, Phellodendron japonicum, Acer insigne, Staphylea colchica, Frangula alnus, Bupleurum longifolium, Heracleum sphondylium, Betula pubescens, Betula papyrifera, Corylus colurna, Fagus sylvatica, Juglans regia, Salix cinerea, Populus gluerosa, Ulmus laevis, Buxus sempervirens, Primula sp., Diospyros lotus, Weigela florida, Alisma plantago-aquatica, Elodea canadensis, Crocus neapolitanus]
Source tissue: leaf (young, developing) [Aesculus hippocastanum, Spinacia oleracea, Zea mays, Forsythia suspensa, Prunus avium, Brassica napus, Medicago sativa, Helianthus annuus, Tulipa hybrid cultivar, Lemna minor, Dryopteris filix-mas, Taraxacum officinale, Thalictrum dipterocarpum, Digitaria sanguinalis, Laburnum anagyroides, Marchantia sp., Quercus robur, Larix decidua, Morus alba, Selaginella martensii, Convolvulus arvensis, Kalanchoe daigremontiana, Euonymus alatus, Galium verum, Lamium purpureum, Urtica dioica, Gentiana lutea, Equisetum acer, Abies nordmanniana, Magnolia triumphans, Ribes alpinum, Malus baccata, Sorbus discolor, Crataegus monogyna, Hamamelis virginiana, Cytisus hirsutus, Hippuris vulgaris, Hippophae rhamnoides, Viola tricolor, Hypericum patulum, Tilia platyphyllos, Impatiens noli-tangere, Phellodendron japonicum, Acer insigne, Staphylea colchica, Frangula alnus, Bupleurum longifolium, Heracleum sphondylium, Betula pubescens, Betula papyrifera, Corylus colurna, Fagus sylvatica, Juglans regia, Salix cinerea, Populus gluerosa, Ulmus laevis, Buxus sempervirens, Primula sp., Diospyros lotus, Weigela florida, Alisma plantago-aquatica, Elodea canadensis, Crocus neapolitanus]
Names used: APS-sulfotransferase [Aesculus hippocastanum, Spinacia oleracea, Zea mays, Forsythia suspensa, Prunus avium, Brassica napus, Medicago sativa, Helianthus annuus, Tulipa hybrid cultivar, Lemna minor, Dryopteris filix-mas, Taraxacum officinale, Thalictrum dipterocarpum, Digitaria sanguinalis, Laburnum anagyroides, Marchantia sp., Quercus robur, Larix decidua, Morus alba, Selaginella martensii, Convolvulus arvensis, Kalanchoe daigremontiana, Euonymus alatus, Galium verum, Lamium purpureum, Urtica dioica, Gentiana lutea, Equisetum acer, Abies nordmanniana, Magnolia triumphans, Ribes alpinum, Malus baccata, Sorbus discolor, Crataegus monogyna, Hamamelis virginiana, Cytisus hirsutus, Hippuris vulgaris, Hippophae rhamnoides, Viola tricolor, Hypericum patulum, Tilia platyphyllos, Impatiens noli-tangere, Phellodendron japonicum, Acer insigne, Staphylea colchica, Frangula alnus, Bupleurum longifolium, Heracleum sphondylium, Betula pubescens, Betula papyrifera, Corylus colurna, Fagus sylvatica, Juglans regia, Salix cinerea, Populus gluerosa, Ulmus laevis, Buxus sempervirens, Primula sp., Diospyros lotus, Weigela florida, Alisma plantago-aquatica, Elodea canadensis, Crocus neapolitanus]

Schmidt, A. The adenosine-5'-phosphosulfate sulfotransferase from spinach (Spinacea oleracea L.). Stabilization, partial purification, and properties (1976), Planta, 130, 257-263.
Organisms: Spinacia oleracea
Protein: variety "Vital R"
Substrates and products: adenosine 5'-phosphosulfate + dithioerythritol -> ? (the enzyme is specific for adenosine 5'-phosphosulfate); adenosine 5'-phosphosulfate + glutathione -> ? (the enzyme is specific for adenosine 5'-phosphosulfate)
Inhibitors (-): 5'-AMP (competitive)
KM: 0.013 mM for adenosine 5'-phosphosulfate (acceptor: dithioerythritol); 0.6 mM for dithioerythritol
Localisation: chloroplast
Source tissue: leaf
Molecular weight: 110000 Da (gel filtration)
pH optimum: 9
Names used: APS sulfotransferase

Fankhauser, H.; Brunold, C. Localization of adenosine 5'-phosphosulfate sulfotransferase in spinach leaves (1978), Planta, 143, 285-289.
Organisms: Spinacia oleracea
Protein: cv. Nobel
Localisation: chloroplast (localized almost exclusively in chloroplast)
Source tissue: cotyledon (adenosine 5'-phosphosulfate sulfotransferase activity increases about tenfold in cotyledons during greening); seedling (roots of spinach seedlings contain a very low activity of adenosine 5'-phosphosulfate sulfotransferase activity compared to the cotyledons)

von Arb, C.; Brunold, C. Analysis of the regulation of adenosine 5'-phosphosulfate sulfotransferase activity in Lemna minor L. using nitrogen-15-density labeling (1980), Planta, 149, 355-360.
Organisms: Lemna minor
Natural substrates and products: H2S regulates the rate of synthesis of APSSTase
Names used: APSSTase

Jenni, B.E.; Brunold, C.; Zryd, J.P.; Lavanchy, P. Properties and regulation of adenosine 5'-phosphosulfate sulfotransferase from suspension cultures of Nicotiana sylvestris (1980), Planta, 150, 140-143.
Organisms: Nicotiana sylvestris
Protein: Spegazz. et Comes
Natural substrates and products: the enzyme takes part in the assimilatory sulfate reduction
Substrates and products: adenosine 5'-phosphosulfate + dithiothreitol -> ?
Inhibitors (-): adenosine 5'-phosphosulfate (above 0.05 mM)
KM: 0.011 mM for adenosine 5'-phosphosulfate
Source tissue: cell suspension culture (the activity of adenosine 5'-phosphosulfate sulfotransferase activity decreases during cultivation with sulfate as the sole sulfur source, but after about 3 days it reaches a constant level (50 to 100 nmol activated sulfate transferred per h and mg protein) which is maintained for at least 24 h. Addition of 0.5 mM cysteine to the culture medium decreases adenosine 5'-phosphosulfate sulfotransferase activity and blocks growth completely)
pH optimum: 8
Names used: APSSTase

Kanno, N.; Nagahisa, E.; Sato, M.; Sato, Y. Adenosine 5-phosphosulfate sulfotransferase from the marine macroalga Porphyra yezoensis Ueda (Rhodophyta): stabilization, purification, and properties (1996), Planta, 198, 440-446.
Organisms: Neopyropia yezoensis, Neopyropia yezoensis Ueda
Protein: Ueda [Neopyropia yezoensis, Neopyropia yezoensis Ueda]
Substrates and products: adenosine 5'-phosphosulfate + dithioerythritol -> ? (the enzyme is specific for adenosine 5'-phosphosulfate) [Neopyropia yezoensis, Neopyropia yezoensis Ueda]; adenosine 5'-phosphosulfate + dithioerythritol -> AMP + ? (no activity with 3'-phosphoadenosine 5'-phosphosulfate and inosine 5'-phosphosulfate) [Neopyropia yezoensis, Neopyropia yezoensis Ueda]; adenosine 5'-phosphosulfate + dithiothreitol -> ? (the enzyme is specific for adenosine 5'-phosphosulfate) [Neopyropia yezoensis, Neopyropia yezoensis Ueda]; adenosine 5'-phosphosulfate + dithiothreitol -> AMP + ? (no activity with 3'-phosphoadenosine 5'-phosphosulfate and inosine 5'-phosphosulfate) [Neopyropia yezoensis, Neopyropia yezoensis Ueda]; adenosine 5'-phosphosulfate + L-glutathione -> ? (the enzyme is specific for adenosine 5'-phosphosulfate) [Neopyropia yezoensis, Neopyropia yezoensis Ueda]; adenosine 5'-phosphosulfate + reduced L-glutathione -> AMP + ? (no activity with 3'-phosphoadenosine 5'-phosphosulfate and inosine 5'-phosphosulfate) [Neopyropia yezoensis]
Metals and ions: does not require bivalent cations [Neopyropia yezoensis]; no requirement for divalent cations. Mg2+, Ca2+, Ba2+ and Mn2+ have no effect [Neopyropia yezoensis]
Inhibitors (-): Co2+ [Neopyropia yezoensis]; Cu2+ [Neopyropia yezoensis]; Fe2+ [Neopyropia yezoensis]; glutathione (slight substrate inhibition) [Neopyropia yezoensis]; Hg2+ [Neopyropia yezoensis]; Zn2+ [Neopyropia yezoensis]
KM: 0.0021 mM for adenosine 5'-phosphosulfate (pH 9.5, 25°C, with dithiothreitol as acceptor substrate) [Neopyropia yezoensis]; 0.6 mM for glutathione [Neopyropia yezoensis]; 0.6 mM for reduced L-glutathione (pH 9.5, 25°C) [Neopyropia yezoensis]; 1.5 mM for dithiothreitol [Neopyropia yezoensis]; 1.5 mM for dithioerythritol [Neopyropia yezoensis]; 1.5 mM for dithiothreitol (pH 9.5, 25°C) [Neopyropia yezoensis]; 1.5 mM for dithioerythritol (pH 9.5, 25°C) [Neopyropia yezoensis]
Specific activity: 10.3 µmol/min/mg [Neopyropia yezoensis]
Source tissue: thallus [Neopyropia yezoensis]
Subunits: octamer (8 * 43000, SDS-PAGE) [Neopyropia yezoensis]; oligomer (x * 43000, SDS-PAGE) [Neopyropia yezoensis]
Molecular weight: 43000 Da (x * 43000, SDS-PAGE) [Neopyropia yezoensis]; 43000 Da (8 * 43000, SDS-PAGE) [Neopyropia yezoensis]; 350000 Da (gel filtration) [Neopyropia yezoensis]
pH optimum: 9-9.8 [Neopyropia yezoensis]; 9.5 [Neopyropia yezoensis]
pH range: 7-9.5 (pH 7.0: about 20% of maximal activity, pH 8.0: 52% of maximal activity, pH 9.5: optimum) [Neopyropia yezoensis]; 7-9.8 (pH 7.0: about 20% of maximal activity, pH 8.0: 52% of maximal activity, pH 9.0-9.8: optimum) [Neopyropia yezoensis]
Thermal stability: thermal inactivation is depressed to a significant extent by a high concentration of Na2SO4. The effect is maximal in the concentration range of 0.4 M-0.6 M. Ammonium sulfate is also effective as an inhibitor of the thermal inactivation. Thermal inactivation is also depressed to some extent by adenosine 5'-phosphosulfate or its analogs, beta-methylene-adenosine 5'-phosphosulfate and AMP. The acceptor substrate dithiothreitol accelerates the thermal inactivation [Neopyropia yezoensis]; thermal inactivation is depressed to a significant extent by a high concentration of Na2SO4. The effect is maximal in the concentration range of 0.4-0.6 M. Ammonium sulfate is effective as an inhibitor of the thermal inactivation, but NaC1, CH3COONa or NaNO3 is not. The thermal inactivation is also depressed to some extent by adenosine 5'-phosphosulfate or AMP. The effect is concentration-dependent up to at least 2.0 mM [Neopyropia yezoensis]; 25 °C (pH 8.0, half-life: 8 min) [Neopyropia yezoensis]; 25 °C (pH 9.0, about 75% loss of activity after 5 min) [Neopyropia yezoensis]
Stability: loss of activity upon freezing and thawing [Neopyropia yezoensis]; the enzyme is irreversibly inactived by preincubation with thiols [Neopyropia yezoensis]
Storage: 4°C, 50% of the activity is lost within 10 d, when the purified APSSTase is kept under N2 in 0.2M KH2PO4/K/HPO4 buffer (pH 8.0) containing 1.0 M (NH4)2SO4. The half-life for activity loss is slightly extended by the storage in an ice bath (0°C) [Neopyropia yezoensis]
Names used: APSSTase [Neopyropia yezoensis]